ILDR2
Organism: Homo sapiens
Protein name: Immunoglobulin-like domain-containing receptor 2

Ligands in cell-cell communication lists:
CRTAM (Cytotoxic and regulatory T-cell molecule): listed by Cellinker (via LIANA), NicheNet v2
IGSF21 (Immunoglobulin superfamily member 21): listed by Cellinker (via LIANA), NicheNet v2
CSF2RB (Cytokine receptor common subunit beta): listed by Cellinker (via LIANA)
FLT4 (Vascular endothelial growth factor receptor 3): listed by Cellinker (via LIANA)